Curated chemical-gene interactions, Comparative Toxicogenomics Database
Organism: Xenopus laevis

The compound results in decreased expression of mRNA:
- ACTA1, ADAM11, ADCYAP1R1, ADH4, ALDOC, APP, ARG1, ASL, ATP2A1, BIRC5, CALB1, CAMK2B, CASP1.L, CASP3, CCNA1, CCNA2, CCNE1.L, CCNH, CDK7, CLCN3, COL1A2, CORO1C, CRHR1, CRYGM1, CSK, CSNK1A1, CTBP, DLL3, DLX2, DUSP1, FABP2, FAP, FOSL2.L, GRB2, HDAC1.L, HMGN3, HSP30, ID2, INA, ING2, KATNA1, KIF2C, LDHBA, LMNB1, MCM2, MCM4, MKNK1, MMP2, MOS, MYBL2, MYC, MYT1, NEDD8, NEUROG2.L, NFIB, NFIC, NPR3, NPY, NR3C2, NTRK2, PCSK2, POLG, PPARG, PPP3CA, PRLR.L, PSMA2, RAB5D.L, RPL35A, SCNN1A, TACC3, THDL18.S, THRB, TIMP3, TMEFF1, TRIP4, UBE2I, XNF7.L, XPAC, YBX3 (PMID 17403546)
- TPM4.S, TSHB (PMID 17399805)

The compound results in increased expression of mRNA:
- ACTC1, APP, ARG1, BETATUB56D, BTG1, CAMK2B, CCT3, CLCN7, CNTN1, GAPDH, HBB, JUN, LDHA.L, LMNB1, MBP, MCM5, MSI1, NCS1, NPY, PCNA, POLB, REST, SPARC (PMID 17403546)
- CCNH, COL1A2, CORO1C, DNMT1, FOXD1, GLI2, MT4, NCOA2, NKX2-2, PABPC1, PIK3CA, POU2F1, RACK1 (PMID 17399805)

Interactions in context:
- the compound binds to and results in decreased activity of ESR2.L protein (PMID 33049310)

Compound: Propylthiouracil (MeSH D011441)
